Organism: Mycoplasmoides genitalium (strain ATCC 33530 / DSM 19775 / NCTC 10195 / G37) (Mycoplasma genitalium)

Member: tRNA (guanine-N(7)-)-methyltransferase, gene trmB (MG347), UniProt P47589, EC 2.1.1.33
  guanosine(46) in tRNA + S-adenosyl-L-methionine = N(7)-methylguanosine(46) in tRNA + S-adenosyl-L-homocysteine [RHEA:42708]
  Evidence for the pathway: by sequence model

Pathway: N(7)-methylguanine-tRNA biosynthesis (trna modification) in Mycoplasmoides genitalium (strain ATCC 33530 / DSM 19775 / NCTC 10195 / G37) (Mycoplasma genitalium).
